MNXR100532: H7' phosphoethanolaminyl transferase, endoplasmic reticulum

Reaction: phosphatidylethanolamine (MNXM115) + (phosphoethanolaminyl-mannosyl),(phosphoethanolaminyl)-dimannosyl-glucosaminyl-acylphosphatidylinositol (H7') (MNXM9493) = Glycophosphatidylinositol (GPI) anchor precursor (3-(phosphoethanolaminyl-mannosyl)-glucosaminyl-acylphosphatidylinositol) (H8) (MNXM6282) + Diacylglycerol (homo sapiens) (MNXM738565)
Not balanced or not checked.
Compounds:
- phosphatidylethanolamine (MNXM115; chebi:16038), C7H12NO8P*2, charge 0, SMILES [*]C(=O)OCC(COP(=O)(O)OCCN)OC([*])=O
- (phosphoethanolaminyl-mannosyl),(phosphoethanolaminyl)-dimannosyl-glucosaminyl-acylphosphatidylinositol (H7') (MNXM9493; biggM:emem2gacpail_hs)
- Glycophosphatidylinositol (GPI) anchor precursor (3-(phosphoethanolaminyl-mannosyl)-glucosaminyl-acylphosphatidylinositol) (H8) (MNXM6282; biggM:gpi_hs)
- Diacylglycerol (homo sapiens) (MNXM738565; biggM:dag_hs), C47H68O5, charge 0, SMILES CCC=CC/C=C\C/C=C\C/C=C\C/C=C\CC=CCCC(=O)OC[C@H](CO)OC(=O)CC/C=C\C/C=C\C/C=C\C/C=C\C/C=C\C/C=C\CC

The same reaction in each source database:
- BiGG H7_ETer (H7' phosphoethanolaminyl transferase, endoplasmic reticulum): Diacylglycerol (homo sapiens) + Glycophosphatidylinositol (GPI) anchor precursor (3-(phosphoethanolaminyl-mannosyl)-glucosaminyl-acylphosphatidylinositol) (H8) = (phosphoethanolaminyl-mannosyl),(phosphoethanolaminyl)-dimannosyl-glucosaminyl-acylphosphatidylinositol (H7') + Phosphatidylethanolamine (homo sapiens)
